yfmCDEF
Bacillus subtilis 168, DBTBS 4.1

Genes
Genes Synonyms Direction Genome position Function COG ID
yfmC
- 825787..826734 COG4594P
yfmD
- 824714..825715 COG0609P
yfmE
- 823716..824717 COG0609P
yfmF
- 822903..823703 COG1120PH

Operon evidence: Northern blotting
Reference: BSORF, Baichoo N, et al. (2002)
Comments: Northern blotting results in BSORF show the following transcripts in this region: yfmDEF, yfmCDEF, yfmC, yfmBC, yfmB

Promoters

Binding factor Regulation Location Absolute position Binding seq.(cis-element) Experimental evidence
Fur Negative ND 826742..826791 ATAGTGTTACATGTGATAATGATTCTCATTACTAAATCTGAAAAAAGGAA Baichoo N, et al. (2002): FT

Terminator

Terminator sequence Absolute position Position from stop codon Free energy [kcal/mol] Downstream of
ATGAGAAGCGAGGGGAATCCTTGCTTCTTCGTTTTTGCA
       >>>>>>>   <<<<<<<
825758..825774
13..29
-9.3
yfmC
